# phosphoribosylformylglycinamidine synthase
EC 6.3.5.3
Class: Ligases > Forming carbon-nitrogen bonds > Carbon-nitrogen ligases with glutamine as amido-N-donor
Systematic name: N2-formyl-N1-(5-phospho-D-ribosyl)glycinamide:L-glutamine amido-ligase (ADP-forming)
Also called: phosphoribosylformylglycinamidine synthetase; formylglycinamide ribonucleotide amidotransferase; phosphoribosylformylglycineamidine synthetase; FGAM synthetase; FGAR amidotransferase; 5'-phosphoribosylformylglycinamide:L-glutamine amido-ligase (ADP-forming); 2-N-formyl-1-N-(5-phospho-D-ribosyl)glycinamide:L-glutamine amido-ligase (ADP-forming)

Reaction:
- ATP + N2-formyl-N1-(5-phospho-D-ribosyl)glycinamide + L-glutamine + H2O = ADP + phosphate + 2-(formamido)-N1-(5-phospho-D-ribosyl)acetamidine + L-glutamate

Reactions in KEGG:
- ATP + 5'-Phosphoribosyl-N-formylglycinamide + L-Glutamine + H2O <=> ADP + Orthophosphate + 2-(Formamido)-N1-(5'-phosphoribosyl)acetamidine + L-Glutamate (R04463)

Substrates:
- ATP; N2-formyl-N1-(5-phospho-D-ribosyl)glycinamide; L-glutamine; H2O

Products:
- ADP; phosphate; 2-(formamido)-N1-(5-phospho-D-ribosyl)acetamidine; L-glutamate

Pathways:
- Purine metabolism (map00230)
- Metabolic pathways (map01100)
- Biosynthesis of secondary metabolites (map01110)

Orthologs:
- phosphoribosylformylglycinamidine synthase subunit PurS (purS, K23264)
- phosphoribosylformylglycinamidine synthase subunit PurL (purL, K23269)
- phosphoribosylformylglycinamidine synthase subunit PurSL (purSL, K23270)
- phosphoribosylformylglycinamidine synthase subunit PurQ / glutaminase (purQ, K23265)
- phosphoribosylformylglycinamidine synthase (PFAS, purL, K01952): human PFAS; budding yeast ADE6; Arabidopsis PUR4; E. coli purL

History:
- EC 6.3.5.3 created 1961, modified 2000

References:
- MELNICK I and BUCHANAN JM. Biosynthesis of the purines.  XIV.  Conversion of (alpha-N-formyl) glycinamide ribotide to (alpha-N-formyl) glycinamidine ribotide; purification and requirements of the enzyme system. J Biol Chem 225:157-62 (1957) PMID:13416226
